BCL2A1: innate immunity interactions
Curated in InnateDB. Organism: Homo sapiens.

- BAK1 interacts with BCL2A1 (physical association). two hybrid, PMID 25416956
- BCL2A1 interacts with BAX (physical association). coimmunoprecipitation, neutrophil, blood, PMID 14766748
- BCL2A1 interacts with BECN1 (physical association). anti bait coimmunoprecipitation, monocyte, peripheral blood, PMID 21167304
- BCL2A1 interacts with BIK (physical association). two hybrid, PMID 25416956
- BCL2A1 interacts with BMF (physical association). two hybrid, PMID 25416956
- BCL2A1 interacts with CEBPB (physical association; BCL2A1 dna). unspecified method, PMID 12665576; chromatin immunoprecipitation assays, T cell, T-lymphocyte cell line, PMID 12665576
- BCL2A1 interacts with FAM9B (physical association). two hybrid, PMID 25416956
- BCL2A1 interacts with GTF2B (physical association; BCL2A1 dna). chromatin immunoprecipitation assays, T cell, T-lymphocyte cell line, PMID 12665576
- BCL2A1 interacts with HMGA2 (physical association; BCL2A1 dna). unspecified method, PMID 12665576; chromatin immunoprecipitation assays, T cell, T-lymphocyte cell line, PMID 12665576
- BCL2A1 interacts with JUN (physical association; BCL2A1 dna). unspecified method, PMID 12665576; chromatin immunoprecipitation assays, T cell, T-lymphocyte cell line, PMID 12665576
- BCL2A1 interacts with REL (physical association; BCL2A1 dna). unspecified method, PMID 12665576; chromatin immunoprecipitation assays, T cell, T-lymphocyte cell line, PMID 12665576
- BCL2A1 interacts with SMARCA4 (physical association; BCL2A1 dna). chromatin immunoprecipitation assays, T cell, T-lymphocyte cell line, PMID 12665576
- BCL2A1 interacts with SPI1 (physical association; BCL2A1 dna). chromatin immunoprecipitation assay, myeloblast, promyelocytic leukemia cell line, PMID 20200559
- BCL2A1 interacts with TAF1 (physical association; BCL2A1 dna). chromatin immunoprecipitation assays, T cell, T-lymphocyte cell line, PMID 12665576
- BCL2A1 interacts with TBP (physical association; BCL2A1 dna). chromatin immunoprecipitation assays, T cell, T-lymphocyte cell line, PMID 12665576
- BCL2A1 physically interacts with CD40 (physical interaction; BCL2A1 dna). chromatin immunoprecipitation assays, B cell, B-cell lymphoma cell, PMID 17567982
- BCL2A1 physically interacts with REL (physical interaction; BCL2A1 dna). chromatin immunoprecipitation assays, B cell, B-cell lymphoma cell, PMID 17567982
- EP300 interacts with BCL2A1 (physical association; BCL2A1 dna). chromatin immunoprecipitation assays, T cell, T-lymphocyte cell line, PMID 12665576